# p532-Clathrin-HSP70 complex

Organism: Homo sapiens
Source: CORUM
Cell line: MCF-7 cells
Purification: coimmunoprecipitation
Reference: PMID 9233772

Cytosolic p532 (HERC1) is complexed with clathrin and HSP70 whereas membrane-associated p532 co-localizes with ARF1.

Subunits (3):
- HERC1 (HECT and RLD domain containing E3 ubiquitin protein ligase family member 1): Probable E3 ubiquitin-protein ligase HERC1
- HSPA1A (heat shock protein family A (Hsp70) member 1A): Heat shock 70 kDa protein 1A
- CLTC (clathrin heavy chain): Clathrin heavy chain 1

Synonyms: HERC1-CLTC-HSPA1A complex
Functions: cytoplasm; transmembrane transport
